G protein beta-gamma dimer (GNB2, GNG12)
Homo sapiens, CORUM

Synonyms: GNB2-GNG12 complex
Functions: signal transduction; regulation of G protein-coupled receptor signaling pathway
Cell line: HEK 293T cells
Purification: affinity chromatography technology
Reference: PMID 19376773

Subunits (2):
- GNG12 (G protein subunit gamma 12): Guanine nucleotide-binding protein G(I)/G(S)/G(O) subunit gamma-12
- GNB2 (G protein subunit beta 2): Guanine nucleotide-binding protein G(I)/G(S)/G(T) subunit beta-2
